Relations between molecules in a Homo sapiens pathway from PANTHER.
Pathway Commons derived these pairs by rule from the database's reactions. Any PMIDs belong to those reactions, and may not test the pair.

3',5'-cyclic AMP affects PRKACA [PMID 17369818, 18784251, 18799465]; PRKACB [PMID 17369818, 18784251]; PRKACG, PRKAR2A, PRKAR2B, PRKX.
GTP(4-) affects ADCY2, ADCY7.
Each of ADCY1, ADCY2, ADCY4, ADCY5, ADCY6, ADCY7, ADCY8, ADCY9 changes the state of PRKACA, PRKACB, PRKACG [PMID 1677768, 2001286, 2114169, 3104109, 6328915, 7589461 and 20 more]; PRKAR1A, PRKAR1B, PRKAR2A, PRKAR2B [PMID 1677768, 2001286, 2114169, 3104109, 6328915, 7589461 and 23 more].
ADCY3 changes the state of PRKACA, PRKACB, PRKACG [PMID 1677768, 2001286, 2114169, 3104109, 6328915, 7589461 and 21 more]; PRKAR1A, PRKAR1B, PRKAR2A, PRKAR2B [PMID 1677768, 2001286, 2114169, 3104109, 6328915, 7589461 and 24 more].
Each of GNAI1, GNAI2, GNAI3, GNAO1 changes the state of ADCY2, ADCY7 [PMID 2551506, 7476905, 11040035].
GNAL changes the state of ADCY2, ADCY7 [PMID 1319997, 10578131].
Each of GNB1, GNB2, GNB3, GNB4, GNB5, GNG10, GNG12, GNG2, GNG3, GNG4, GNG5, GNG7, GNG8, GNGT2 changes the state of ADCY2, ADCY7.
ATP(4-) is consumed under control of ADCY1, ADCY4, ADCY5, ADCY6, ADCY7, ADCY9 [PMID 1427768, 1677768, 2001286, 2114169, 3104109, 6328915 and 32 more]; ADCY2, ADCY8 [PMID 1677768, 2001286, 2114169, 3104109, 6328915, 7589461 and 19 more]; ADCY3 [PMID 1427768, 1677768, 2001286, 2114169, 3104109, 6328915 and 33 more].
ATP(4-) is used to produce 3',5'-cyclic AMP.
Each of ADCY1, ADCY2, ADCY3, ADCY4, ADCY6, ADCY7, ADCY8, ADCY9 controls production of 3',5'-cyclic AMP [PMID 7814360, 12834807, 14734786].
ADCY5 controls production of 3',5'-cyclic AMP [PMID 7814360, 12834807, 14734786, 15521361].
Found in complexes with one another: GNAI1, OPRD1.
Found in complexes with one another: GNAI2, OPRD1.
Found in complexes with one another: GNAI3, OPRD1.
Found in complexes with one another: GNAO1, OPRD1.
Found in complexes with one another: GNB1, OPRD1.
Found in complexes with one another: GNB2, OPRD1.
Found in complexes with one another: GNB3, OPRD1.
Found in complexes with one another: GNB4, OPRD1.
Found in complexes with one another: GNB5, OPRD1.
Found in complexes with one another: GNG10, OPRD1.
Found in complexes with one another: GNG12, OPRD1.
Found in complexes with one another: GNG2, OPRD1.
Found in complexes with one another: GNG3, OPRD1.
Found in complexes with one another: GNG4, OPRD1.
Found in complexes with one another: GNG5, OPRD1.
Found in complexes with one another: GNG7, OPRD1.
Found in complexes with one another: GNG8, OPRD1.
Found in complexes with one another: GNGT2, OPRD1.
Found in complexes with one another: GNAL, OPRM1.
Found in complexes with one another: GNB1, OPRM1.
Found in complexes with one another: GNB2, OPRM1.
Found in complexes with one another: GNB3, OPRM1.
Found in complexes with one another: GNB4, OPRM1.
Found in complexes with one another: GNB5, OPRM1.
Found in complexes with one another: GNG10, OPRM1.
Found in complexes with one another: GNG12, OPRM1.
Found in complexes with one another: GNG2, OPRM1.
Found in complexes with one another: GNG3, OPRM1.
Found in complexes with one another: GNG4, OPRM1.
Found in complexes with one another: GNG5, OPRM1.
Found in complexes with one another: GNG7, OPRM1.
Found in complexes with one another: GNG8, OPRM1.
Found in complexes with one another: GNGT2, OPRM1.

Genes (38): ADCY1, ADCY2, ADCY3, ADCY4, ADCY5, ADCY6, ADCY7, ADCY8, ADCY9, GNAI1, GNAI2, GNAI3, GNAL, GNAO1, GNB1, GNB2, GNB3, GNB4, GNB5, GNG10, GNG12, GNG2, GNG3, GNG4, GNG5, GNG7, GNG8, GNGT2, OPRD1, OPRM1, PRKACA, PRKACB, PRKACG, PRKAR1A, PRKAR1B, PRKAR2A, PRKAR2B, PRKX
Small molecules (3): 3',5'-cyclic AMP; ATP(4-); GTP(4-)

Pathway: Enkephalin release